ST2825
Homo sapiens, Comparative Toxicogenomics Database, MeSH C525002

Interactions in context:
- ST2825 inhibits the reaction [[Air Pollutants results in increased abundance of Particulate Matter] which results in decreased expression of CAT protein] (PMID 35795853)
- ST2825 inhibits the reaction [[Air Pollutants results in increased abundance of Particulate Matter] which results in increased expression of CXCL8 protein] (PMID 35795853)
- ST2825 inhibits the reaction [Acrolein results in increased expression of IL1B protein] (PMID 36055550)
- ST2825 inhibits the reaction [[Air Pollutants results in increased abundance of Particulate Matter] which results in increased expression of IL1B protein] (PMID 35795853)
- ST2825 inhibits the reaction [Acrolein results in increased expression of IL6 protein] (PMID 36055550)
- ST2825 inhibits the reaction [[Air Pollutants results in increased abundance of Particulate Matter] which results in increased expression of IL6 protein] (PMID 35795853)
- ST2825 inhibits the reaction [[Air Pollutants results in increased abundance of Particulate Matter] which results in increased phosphorylation of MAPK1 protein] (PMID 35795853)
- ST2825 inhibits the reaction [[Air Pollutants results in increased abundance of Particulate Matter] which results in increased phosphorylation of MAPK3 protein] (PMID 35795853)
- ST2825 inhibits the reaction [Acrolein promotes the reaction [Lipopolysaccharides results in increased expression of MYD88 protein]] (PMID 36055550)
- ST2825 inhibits the reaction [Acrolein results in increased expression of MYD88 protein] (PMID 36055550)
- ST2825 inhibits the reaction [[Air Pollutants results in increased abundance of Particulate Matter] which results in increased expression of MYD88 protein] (PMID 35795853)
- ST2825 inhibits the reaction [Lipopolysaccharides promotes the reaction [Acrolein results in increased expression of MYD88 protein]] (PMID 36055550)
- ST2825 inhibits the reaction [[Air Pollutants results in increased abundance of Particulate Matter] which results in increased expression of NLRP3 protein] (PMID 35795853)
- ST2825 inhibits the reaction [Acrolein promotes the reaction [Lipopolysaccharides results in increased phosphorylation of RELA protein]] (PMID 36055550)
- ST2825 inhibits the reaction [Acrolein results in increased phosphorylation of RELA protein] (PMID 36055550)
- ST2825 inhibits the reaction [Lipopolysaccharides promotes the reaction [Acrolein results in increased phosphorylation of RELA protein]] (PMID 36055550)
- ST2825 inhibits the reaction [[Air Pollutants results in increased abundance of Particulate Matter] which results in increased expression of TGFB1 protein] (PMID 35795853)
- ST2825 inhibits the reaction [[Air Pollutants results in increased abundance of Particulate Matter] which results in increased expression of TLR4 protein] (PMID 35795853)
- ST2825 inhibits the reaction [Acrolein results in increased expression of TNF protein] (PMID 36055550)
- ST2825 inhibits the reaction [[Air Pollutants results in increased abundance of Particulate Matter] which results in increased expression of TNF protein] (PMID 35795853)
- ST2825 inhibits the reaction [[Air Pollutants results in increased abundance of Particulate Matter] which results in increased expression of TRAF6 protein] (PMID 35795853)

Effects on cell and tissue processes:
- ST2825 inhibits the reaction [[[Air Pollutants results in increased abundance of Particulate Matter] which affects glutathione metabolic process] which results in decreased abundance of Glutathione], in Bronchi, Epithelial Cells, Cell Line (PMID 35795853)
- ST2825 inhibits the reaction [[[Air Pollutants results in increased abundance of Particulate Matter] which results in increased reactive oxygen species metabolic process] which results in increased abundance of Reactive Oxygen Species], in Bronchi, Epithelial Cells, Cell Line (PMID 35795853)
